Pathway figure: Single-Cell Perspective on the Effects of Dopamine in the Regulation of HIV Latency Phenotypes in a Myeloid Cell Model
Paper: A Single-Cell Perspective on the Effects of Dopamine in the Regulation of HIV Latency Phenotypes in a Myeloid Cell Model. Liana V. Basova, et al. Viruses. 2025 Jul;17(7). PMC12299422, F10
Text mining of the figure suggests these Homo sapiens genes: MIF, NME2, EIF5, TP53, IL10, TNF, IL4, IL13, SIRT1, PDE4B

Caption: Summary of findings—Innate immune cells are maintained in a homeostatic resting state with the expression of strong signatures, such as NME2 and MIF, maintaining physiological processes via a healthy purine metabolism and mineral absorption (upper left). In cells that bear HIV provirus and are virologically suppressed, silence is maintained by a high expression of histone linkers and other components of chromatin organization, at the cost of a higher metabolic activation that may lead to some neurodegeneration (lower left). In the context of high levels of DA, innate immune cells do increase pathways associated with addiction (mainly dopaminergic signaling due to the presence of DA receptors in the innate immune cell surface) and are correlated with a decrease in the latency signature genes NME2 and MIF (upper right). On the other hand, cells with a provirus that are exposed to DA are strongly affected, with a significant decrease in histone linkers and protein-containing complex organization, unrepressing inflammation and unleashing HIV transcription. Predicted regulators of these phenotypes include EIF5, TP53, immune cytokines such as TNF, IL10, IL4 and IL13, as well as epigenetic silencers such as SIRT1
